Category: receptor inhibition
Organism: Homo sapiens
Source: GO Intercell, mainclass

Members (40):
- CCL5, CLEC12B, DKK1, DKK2, DKK3, DKK4, DKKL1, DUT, FST, IGFBP2, IGSF1, IL18BP, IL1RN, IL36RN, LGALS3, LILRB4, LRPAP1, LY6E, LY6G6D, LY6H, LYPD1, LYPD6, MT-RNR2, MTRNR2L1, MTRNR2L10, MTRNR2L11, MTRNR2L13, MTRNR2L2, MTRNR2L3, MTRNR2L4, MTRNR2L5, MTRNR2L6, MTRNR2L7, MTRNR2L8, MTRNR2L9, PCSK9, PXDN, SLURP2, WFIKKN1, WFIKKN2